# ykcBC

Organism: Bacillus subtilis 168
Source: DBTBS 4.1

Genes
Genes Synonyms Direction Genome position Function COG ID
ykcB
+ 1354285..1356435 COG1807M
ykcC
+ 1356447..1357418 COG0463M

Operon evidence: Co-regulated by YclJ, Genome analysis
Reference: Ogura M, et al. (2008)

Promoters

Binding factor Regulation Location Absolute position Binding seq.(cis-element) Experimental evidence
YrkP Positive -100:-1 1354185..1354284 GGAATGGCCTCGGCAAAAATATTGTCTTTGTTTATTAATAGTTTATTCATATTTGCTTGTTACACTATTTCAAAGTTAGACAAAAAGGAGTGAAAAATAA Ogura M, et al. (2008): GS FT
YclJ Positive -61:-23 1354205..1354244 ATTGTCTTTGTTTATTAATAGTTTATTCATATTTGCTTGT Ogura M, et al. (2010): OV GS FT
SigA Promoter -50:+10 1354217..1354276 TATTAATAGTTTATTCATATTTGCTTGTTACACTATTTCAAAGTTAGACAAAAAGGAGTG Ogura M, et al. (2010): PE

Terminator

Terminator sequence Absolute position Position from stop codon Free energy [kcal/mol] Downstream of
CATATGTCATAACCTCAAACCCCCTGTCCGTAATGGACAGGGGGTTTTTATGCTCTGAG
                   >>>>>>>>>>     <<<<<<<<<<
1357426..1357450
8..32
-24.0
ykcC
